5-(2'-Formylethyl)-4,6-dihydroxypicolinate (cpd03365) in ModelSEED biochemistry

formula C9H8NO5, charge -1, mass 210.0; SMILES O=CCCc1c(O)[nH]c(C(=O)[O-])cc1=O; InChIKey KJVDAGWOPCLJNY-UHFFFAOYSA-M

Synonyms: 4-hydroxy-6-oxo-5-(3-oxopropyl)-1,6-dihydropyridine-2-carboxylate; 5-(beta-Formylethyl)-4,6-dihydroxypicolinate; 5-(beta-formylethyl)-4,6-dihydroxypicolinate

KEGG C05654; MetaCyc CPD-24034

Consumed in:
- H2O + NAD + 5-(2'-Formylethyl)-4,6-dihydroxypicolinate => NADH + 2 H+ + 5-(2'-Carboxyethyl)-4,6-dihydroxypicolinate (rxn03365, EC 1.2.1.-)
- H2O + NADP + 5-(2'-Formylethyl)-4,6-dihydroxypicolinate => NADPH + 2 H+ + 5-(2'-Carboxyethyl)-4,6-dihydroxypicolinate (rxn03366, EC 1.2.1.-)
- CO2 + 5-(2'-Formylethyl)-4,6-dihydroxypicolinate <=> 2 H+ + 5-(3'-Carboxy-3'-oxopropyl)-4,6-dihydroxypicolinate (rxn03367)